# 3,4-Dihydroxy-5-polyprenylbenzoate
KEGG compound C17554
Also called: 3-Polyprenyl-4,5-dihydroxybenzoate; 3,4-Dihydroxy-5-all-trans-polyprenylbenzoate

Properties
* Formula: C12H14O4(C5H8)n

Reactions
* 4-Hydroxy-3-polyprenylbenzoate + 2 Reduced [2Fe-2S] ferredoxin + Oxygen + 2 H+ <=> 3,4-Dihydroxy-5-polyprenylbenzoate + 2 Oxidized [2Fe-2S] ferredoxin + H2O (R08770, EC 1.14.15.45, 1.14.13.-)
* 3,4-Dihydroxy-5-polyprenylbenzoate + S-Adenosyl-L-methionine <=> 3-Methoxy-4-hydroxy-5-polyprenylbenzoate + S-Adenosyl-L-homocysteine (R08771, EC 2.1.1.114)

Pathways
* Ubiquinone and other terpenoid-quinone biosynthesis (map00130)
* Metabolic pathways (map01100)
* Biosynthesis of secondary metabolites (map01110)
* Biosynthesis of cofactors (map01240)

Modules
* Ubiquinone biosynthesis, eukaryotes, 4-hydroxybenzoate + polyprenyl-PP => ubiquinone (M00128)

Comment
* Generic compound in reaction hierarchy
* n=5-9

Cross-references
* PubChem: 96023899
* ChEBI: 174768 64694
